Organism: Homo sapiens

Regulation collected from pathway and interaction resources:
- E2F1 (Transcription factor E2F1) regulates transcription of [this gene product] [TransmiR; PMID 19034270]
- ESR1 (Estrogen receptor) induces transcription of [this gene product] [TransmiR; PMID 19706389]
- MAX (Protein max) induces transcription of [this gene product] [TransmiR; PMID 20080637]
- MITF (Microphthalmia-associated transcription factor) induces transcription of [this gene product] [TransmiR; PMID 19056895]
- MYCN (N-myc proto-oncogene protein) induces transcription of [this gene product] [TransmiR; PMID 20080637]
- RUNX1 (Runt-related transcription factor 1) represses transcription of [this gene product] [TransmiR; PMID 17589498]

Target: hsa-miR-363-3p
Identifier: MIMAT0000707